Ortholog: negative regulator of flagellin synthesis FlgM
KEGG ortholog K02398
Symbol: flgM

Pathways:
- Two-component system (map02020)
- Biofilm formation - Pseudomonas aeruginosa (map02025)
- Biofilm formation - Escherichia coli (map02026)
- Flagellar assembly (map02040)

Functional classification:
- KEGG Orthology (KO) > Brite Hierarchies > Protein families: signaling and cellular processes > Bacterial motility proteins
- Bacterial motility proteins > Flagellar system > Flagellar assembly proteins > Others

Genes in model organisms:
- Escherichia coli K-12 MG1655: flgM
- Bacillus subtilis subsp. subtilis 168: flgM
- Pseudomonas aeruginosa PAO1: flgM

Cross-references:
- COG: COG2747

References:
- Kapatral V et al. Temperature-dependent regulation of Yersinia enterocolitica Class III flagellar genes. Mol Microbiol 19:1061-71 (1996) PMID:8830263
